Category: Tabecular meshwork cells
Organism: Homo sapiens
Source: Vesiclepedia, tissue

Members (12):
1. ANXA1, ANXA2, ANXA5, CD81, CD9, EMILIN1, FLOT1, GAPDH, MYOC, NRP1, PPIB, SDCBP